Quinolin-2,8-diol (cpd03783) in ModelSEED biochemistry

formula C9H7NO2, charge 0, mass 161.0; SMILES O=c1ccc2cccc(O)c2[nH]1; InChIKey ZXZKYYHTWHJHFT-UHFFFAOYSA-N

Synonyms: 2,8-Quinolinediol; 2,8-dihydroxyquinoline; 8-Hydroxycarbostyril; 8-Hydroxycarbostyryl; 8-hydroxy-2-quinolone; 8-hydroxyquinolin-2(1H)-one; quinoline-2,8-diol

KEGG C06342; MetaCyc CPD-15134, QUINOLIN-28-DIOL; ChEBI 17715, 48988

Formed in:
- NADH + O2 + H+ + 2-Quinolone => H2O + NAD + Quinolin-2,8-diol (rxn03498, EC 1.14.13.61)
- H2O + 8-Hydroxyquinoline + Acceptor <=> Quinolin-2,8-diol + Donor-H2 (rxn45818)
- H2O + 8-Hydroxyquinoline + Sulfur-Acceptors <=> 2 H+ + Quinolin-2,8-diol + Donor-H2 (rxn49720)